Candidate Homo sapiens genes, from OCR of the figure and alias matching: STRADA, TSC1, TSC2, RHEB, MTOR, EIF4E

Caption: Putative role of the mTOR pathway in pathogenesis and epileptogenesis of focal cortical malformations. A. During normal brain development, the mTOR pathway, particularly mTORC1, regulates a number of important physiological functions, such as cell growth, proliferation, ion channel expression, and synaptic and circuit plasticity, primarily via activation of protein synthesis mechanisms, such as through S6K/ribosomal S6 protein and eukaryotic initiation factor 4E binding protein-1 (4E-BP1)/eukaryotic initiation factor eIF4E pathways. In turn, in response to different physiological conditions and stimuli, mTORC1 may be activated or inhibited by various upstream signaling pathways, such as the insulin/phosphoinositide 3-kinase (PI3K)/Akt pathway or the adenosine monophosphate-activated protein kinase (AMPK) pathway. B. In focal malformations of cortical development, the mTOR pathway may become hyperactivated, caused in some cases by known mutations in upstream regulators of mTOR (e.g. TSC1 or TSC2 genes in the disease TSC directly affecting hamartin or tuberin expression; STRADA gene in PMSE syndrome, leading to decreased AMPK pathway activation; PTEN inactivation in an animal model of FCD, leading to increased PI3K/Akt pathway activity) or in other cases by unknown mechanisms (e.g. most cases of isolated FCD in people). Regardless of the initial upstream trigger, disinhibition or hyperactivation of the mTOR pathway can lead to abnormally increased cell growth and proliferation, which may account for the focal lesion formation of FCD and tubers. The gross structural lesions themselves, as well as non-structural molecular and cellular changes in ion channel expression and synaptic organization triggered by altered mTOR-mediated protein synthesis, may promote epileptogenesis in these disorders. Finally, mTOR inhibitors may represent a rational therapy for FCD and TSC by reversing mTORC1 hyperactivation and the downstream mechanisms of epileptogenesis.
Paper: Mammalian Target of Rapamycin (mTOR) Activation In Focal Cortical Dysplasia and Related Focal Cortical Malformations. Michael Wong. Exp Neurol. ;244:22-26. PMC3265661, Figure 1
Pathway figure: Putative role of the mTOR pathway in pathogenesis and epileptogenesis of focal cortical malformations
